# BHLHA9 (basic helix-loop-helix family member a9)

Organism: Homo sapiens
Source: CollecTRI2
Regulator class: DNA-binding transcription factor
Content: signed links from curated resources and from text mining of abstracts (ExTRI2); counts in brackets are statements of an increase or a decrease

Targets with no sign in the literature, given a positive sign by the database's default rules (1):
- TP63 (tumor protein p63): ExTRI2; PMID 28324176
